DNA polymerase beta (gene POLB, UniProt Q27958, BMDBP00472)

Organism: Bos taurus
Type: enzyme
EC: 2.7.7.7, 4.2.99.-, 4.2.99.18
General function: Replication, recombination and repair
Specific function: Repair polymerase that plays a key role in base-excision repair. Has 5'-deoxyribose-5-phosphate lyase (dRP lyase) activity that removes the 5' sugar phosphate and also acts as a DNA polymerase that adds one nucleotide to the 3' end of the arising single-nucleotide gap. Conducts 'gap-filling' DNA synthesis in a stepwise distributive fashion rather than in a processive fashion as for other DNA polymerases (By similarity).

Associated metabolites:
Pyrophosphate; Magnesium; Sodium; PPPi